Reaction catalysed:
- Hydrolysis of dipeptides containing either D- or L-amino acids or both

This is EC 3.4.13.17, non-stereospecific dipeptidase.
Other names: D-(or L-)aminoacyl-dipeptidase; peptidyl-D-amino acid hydrolase
Class: Hydrolases (EC 3.-.-.-) > Acting on peptide bonds (peptidases) (EC 3.4.-.-) > Dipeptidases (EC 3.4.13.-)
Comments:
- A digestive enzyme of cephalopods.
